Target: FIZ1
Organism: Homo sapiens
Identifier: Q96SL8
Protein name: Flt3-interacting zinc finger protein 1

Regulation collected from pathway and interaction resources:
- FLT3 (Receptor-type tyrosine-protein kinase FLT3) acts on FIZ1 [HPRD, PhosphoPoint; PMID 10409713]
- E2F4 (Transcription factor E2F4) regulates transcription of FIZ1 [ARACNe-GTEx, HTRIdb, JASPAR, PAZAR, DoRothEA confidence B; PMID 17531812]

Intercellular roles and location: intracellular